P38 MAPK in the induction of pemphigus vulgaris (PV)
p38 MAPK Signaling in Pemphigus: Implications for Skin Autoimmunity. Athanasios Mavropoulos, et al. Autoimmune Dis. 2013;2013:728529. PMC3722958, Figure 1

The role of p38 MAPK in the induction of pemphigus vulgaris (PV). There are at least three potential p38-MAPK-related mechanisms involved in the pathogenesis and/or the progression of PV. (a) The binding of pathogenic autoantibodies targeting Dsg3 in keratinocytes initiates an array of signals leading to the activation of p38 MAPK cascade with subsequent phosphorylation of MAPKAPK (mitogen-activated protein kinase-activated protein kinases 2/3) and heat shock protein 27 (Hsp 27). The final outcome of these events is actin filaments reorganization and induction of acantholysis []; (b) p38 MAPK, MAPKAPK, and Hsp27 may form a complex (signalosome) that regulates the reorganization of actin filaments and the induction of acantholysis []; (c) studies in p38−/− keratinocytes demonstrate a p38 MAPK-independent blister formation. The subsequent activation of this pathway, however, can lead to de novo depletion of multiple desmosomal molecules, further facilitating spontaneous blister formation []. This latter hypothesis indicates that p38 MAPK signaling may not be responsible for the induction of PV but could play a role for the progression of the disease.

Automatic matches of the figure's words to Homo sapiens gene names (unchecked): MAPKAPK2, MAPKAPK3, DSG3, DSG1
